3-aminobutanoyl-CoA transaminase
KEGG ortholog K21585
Symbol: kat
EC: 2.6.1.111

Reactions catalysed:
  3-Aminobutanoyl-CoA + 2-Oxoglutarate <=> Acetoacetyl-CoA + L-Glutamate (R11607)

Functional classification:
  KEGG Orthology (KO) > Not Included in Pathway or Brite > Unclassified: metabolism > Enzymes with EC numbers
  Enzymes > 2. Transferases > 2.6  Transferring nitrogenous groups > 2.6.1  Transaminases > 2.6.1.111  3-aminobutanoyl-CoA transaminase

References:
  Perret A et al. A novel acyl-CoA beta-transaminase characterized from a metagenome. PLoS One 6:e22918 (2011) PMID:21826218
